Multiple feedback loops contribute to commitment and progression through meiotic cell-cycle progression
Autoregulation of Musashi1 mRNA Translation During Xenopus Oocyte Maturation. Karthik Arumugam, et al. Mol Reprod Dev. ;79(8):10.1002/mrd.22060. PMC3845664, Figure 5

Multiple feedback loops contribute to commitment and progression through meiotic cell-cycle progression. A schematic representation of the hierarchy of translational regulatory pathways and feedback loops that function sequentially to control commitment and progression through Xenopus oocyte maturation. Major translational control proteins (Pumilio, Musashi and CPEB) are represented by ovals while their specific target mRNAs are represented by rectangles. These mRNAs represent a selection of known target mRNAs, and so should not be considered an inclusive list for each factor. Key signalling components and their relative position with regard to activation timing are shown within the network. MPF activation usually coincides with oocyte GVBD. Within this network, translation of Ringo and activation of Ringo/CDK trigger phosphorylation of Musashi1 on serine-297 and -322 (S297 and S322, respectively) (). Musashi then activates translation of the endogenous Musashi1 mRNA to establish a positive feedback loop (this study), as indicated. Musashi-dependent translation of the Mos mRNA leads to activation of MAP kinase signalling, which occupies a multi-nodal hub in the pathway. MAP kinase signalling can trigger phosphorylation of additional Musashi1 protein in a positive feedback loop (), can phosphorylate CPEB to prime it for activation by a serine-174 (S174) kinase (), and can phosphorylate and inhibit Myt1, leading toMPF activation (). MPF activation leads to activation of Aurora A (; ), which can further phosphorylate CPEB S174 (). MPF has also been reported to phosphorylate and stabilize Mos protein (). For the sake of clarity, two additional pathways where Ringo/CDK phosphorylates and inhibits Myt1 () and MPF phosphorylates and targets degradation of CPEB () have been omitted. See text for further details.

Possible Homo sapiens genes, matched automatically to the figure's text: CDK20, CDK6, CDK19, CDK2, CDK9, CDK10, CDK12, MOS, CDKL3, CDK5, CDKL5, CDK14, CDK7, CDK8, CDK11A, CACNA1E, CPEB1, MSLN, CDK17, CDK18, CDK11B, CDK3, CDK15, CDKL2, CDK16, CDK13, CDKL1, CDK4, CDK1, CDKL4
